ZDHHC2 (Palmitoyltransferase ZDHHC2, Q9UIJ5), Homo sapiens
==========================================================

Lipid metabolism enzyme curated in SwissLipids (SLP:000001951). Curated reactions: 1.

1. hexadecanoyl-CoA + L-cysteinyl-[protein] => CoA + S-hexadecanoyl-L-cysteinyl-[protein] (RHEA:36684)